# hydroxycinnamate reductase
KEGG ortholog K29170
Symbol: hcrF
EC: 1.3.1.130
